Irs3 (MGI:MGI:1194882)
Organism: Mus musculus
Type: Gene Ontology causal activity model

Annotated activities:
- Irs3 has phosphatidylinositol 3-kinase activator activity; occurs in adipocyte; occurs in cellular_component; part of positive regulation of phosphatidylinositol 3-kinase/protein kinase B signal transduction [mutant phenotype: PMID 11375348]
- Irs3 has phosphatidylinositol 3-kinase binding; occurs in adipocyte [direct assay: PMID 11375348]
Other statements:
- Irs3 (located in plasma membrane (part of adipocyte)) [direct assay: PMID 11375348]